OptFlux repository model iYali4: Reactions with no subsystem
Organism: Yarrowia lipolytica CLIB122
75 reactions and 37 genes.

- NAD_C21H27N7O14P2 + H2O_H2O → 2 H+_p+1 + AMP_C10H14N5O7P + NMN_C11H15N2O8P in the peroxisome. NAD diphosphatase, encoded by YALI0F08283g.
- coenzyme A_C21H36N7O16P3S + ATP_C10H16N5O13P3 + linoleate_C18H32O2 ⇌ AMP_C10H14N5O7P + diphosphate_H4O7P2 + linoleoyl-CoA_C39H66N7O17P3S in the peroxisome. fatty-acid--CoA ligase (octadecadienoate), peroxisome (EC 6.2.1.3), encoded by YALI0E16016g.
- H2O_H2O + UDP_C9H14N2O12P2 → H+_p+1 + phosphate_H3O4P + UMP_C9H13N2O9P in the Golgi. nucleoside diphosphatase, encoded by YALI0C17941g.
- GDP_C10H15N5O11P2 + H2O_H2O → H+_p+1 + phosphate_H3O4P + GMP_C10H14N5O8P in the Golgi. nucleoside-diphosphatase (GDP), Golgi, encoded by YALI0C17941g.
- TRX1_C6H9NO2S2R2 + CDP_C9H15N3O11P2 → H2O_H2O + TRX1-disulphide + dCDP_C9H15N3O10P2 in the nucleus. ribonucleotide reductase (EC 1.17.4.1), encoded by YALI0D03333g or YALI0F31735g or YALI0B03630g.
- ATP_C10H16N5O13P3 + H2O_H2O + deamido-NAD(+)_C21H26N6O15P2 + L-glutamine_C5H10N2O3 ⇌ AMP_C10H14N5O7P + diphosphate_H4O7P2 + H+_p+1 + NAD_C21H27N7O14P2 + L-glutamate_C5H9NO4 in the nucleus. NAD synthase, encoded by YALI0A20108g.
- ATP_C10H16N5O13P3 + H+_p+1 + NMN_C11H15N2O8P → diphosphate_H4O7P2 + NAD_C21H27N7O14P2 in the nucleus. nicotinamide-nucleotide adenylyltransferase, encoded by YALI0E25652g.
- TRX1_C6H9NO2S2R2 + GDP_C10H15N5O11P2 → H2O_H2O + TRX1-disulphide + dGDP_C10H15N5O10P2 in the nucleus. ribonucleotide reductase (EC 1.17.4.1), encoded by YALI0D03333g or YALI0F31735g or YALI0B03630g.
- 2 H2O_H2O + TDP → 2 phosphate_H3O4P + H+_p+1 + thiamine in the extracellular. thiamin diphosphatase, encoded by YALI0C06930g.
- UDP-D-glucose_C15H22N2O17P2 + ergosterol_C28H44O → H+_p+1 + UDP_C9H14N2O12P2 + ergosterol 3-beta-D-glucoside_C34H54O6 in the cytoplasm. UDP-glucose:ergosterol glucosyltransferase, encoded by YALI0D18403g.
- 2 H+_p+1 + 5'-phosphoribosyl-5-aminoimidazole_C8H13N3O7P → phosphate_H3O4P + 4-amino-5-hydroxymethyl-2-methylpyrimidine_C6H9N3O + glycolaldehyde_C2H4O2 in the cytoplasm. 4-amino-5-hydroxymethyl-2-methylpyrimidine synthetase, no gene assigned.
- phosphate_H3O4P + uridine_C9H12N2O6 ⇌ uracil_C4H4N2O2 + alpha-D-ribose 1-phosphate_C5H11O8P in the cytoplasm. pyrimidine-nucleoside phosphorylase (uracil), no gene assigned.
- uracil_C4H4N2O2 + ribose-5-phosphate_C5H11O8P ⇌ H2O_H2O + pseudouridine 5'-phosphate_C9H13N2O9P in the cytoplasm. yUMP synthetase, encoded by YALI0F18216g or YALI0D25234g or YALI0C12749g.
- H2O_H2O + oxygen_O2 + N(1)-acetylspermidine → 3-aminopropanal_C3H7NO + hydrogen peroxide_H2O2 + N-acetylputrescine_C6H14N2O in the cytoplasm. polyamine oxidase, encoded by YALI0B23430g.
- H2O_H2O + oxygen_O2 + N(1)-acetylspermine → 3-aminopropanal_C3H7NO + hydrogen peroxide_H2O2 + N(1)-acetylspermidine in the cytoplasm. poylamine oxidase, encoded by YALI0B23430g.
- H2O_H2O + oxygen_O2 + spermine_C10H26N4 → 3-aminopropanal_C3H7NO + hydrogen peroxide_H2O2 + spermidine_C7H19N3 in the cytoplasm. poylamine oxidase, encoded by YALI0B23430g.
- acetyl-CoA_C23H38N7O17P3S + spermidine_C7H19N3 → H+_p+1 + coenzyme A_C21H36N7O16P3S + N(1)-acetylspermidine in the cytoplasm. spermidine acetyltransferase, no gene assigned.
- H+_p+1 + H2O_H2O + ATP_C10H16N5O13P3 → ammonium_H3N + ITP_C10H15N4O14P3 in the cytoplasm. ATP deamination, no gene assigned.
- H2O_H2O + L-asparagine_C4H8N2O3 ⇌ ammonium_H3N + L-aspartate_C4H7NO4 in the cytoplasm. L-asparaginase, no gene assigned.
- H+_p+1 + H2O_H2O + dATP_C10H16N5O12P3 → ammonium_H3N + dITP in the cytoplasm. dATP deamination, no gene assigned.
- H+_p+1 + H2O_H2O + ADP_C10H15N5O10P2 → ammonium_H3N + IDP_C10H14N4O11P2 in the cytoplasm. ADP deamination, no gene assigned.
- H+_p+1 + H2O_H2O + dADP_C10H15N5O9P2 → ammonium_H3N + dIDP in the cytoplasm. dADP deamination, no gene assigned.
- H+_p+1 + L-2-amino-3-oxobutanoate_C4H7NO3 → carbon dioxide_CO2 + aminoacetone in the cytoplasm. L-2-amino-3-oxobutanoate decarboxylation (spontaneous), no gene assigned.
- H+_p+1 + L-glycine_C2H5NO2 + L-cysteine_C3H7NO2S + O-acetyl-L-homoserine_C6H11NO4 + ribose-5-phosphate_C5H11O8P → pyruvate_C3H4O3 + 3 H2O_H2O + ammonium_H3N + carbon dioxide_CO2 + gamma-aminobutyrate_C4H9NO2 + acetate_C2H4O2 + 4-methyl-5-(2-phosphonooxyethyl)thiazole in the cytoplasm. thiazole phosphate synthesis (ribose 5-phosphate), no gene assigned.
- H2O_H2O [cytoplasm] + ATP_C10H16N5O13P3 [cytoplasm] + glutathione_C10H17N3O6S [cytoplasm] → H+_p+1 [cytoplasm] + phosphate_H3O4P [cytoplasm] + ADP_C10H15N5O10P2 [cytoplasm] + glutathione_C10H17N3O6S [vacuole]. reduced glutathione via ABC system, encoded by YALI0E25069g or YALI0F12089g. Closed in the default model.
- H+_p+1 + L-glycine_C2H5NO2 + L-cysteine_C3H7NO2S + O-acetyl-L-homoserine_C6H11NO4 + D-xylulose 5-phosphate_C5H11O8P → pyruvate_C3H4O3 + 3 H2O_H2O + ammonium_H3N + carbon dioxide_CO2 + gamma-aminobutyrate_C4H9NO2 + acetate_C2H4O2 + 4-methyl-5-(2-phosphonooxyethyl)thiazole in the cytoplasm. thiazole phosphate synthesis (xylulose 5-phosphate), no gene assigned.
- H2O_H2O [cytoplasm] + ATP_C10H16N5O13P3 [cytoplasm] + taurocholic acid_C26H44NO7S [cytoplasm] → H+_p+1 [cytoplasm] + phosphate_H3O4P [cytoplasm] + ADP_C10H15N5O10P2 [cytoplasm] + taurocholic acid_C26H44NO7S [vacuole]. taurcholate via ABC system, encoded by YALI0E14234g. Closed in the default model.
- H+_p+1 + NADH_C21H29N7O14P2 + acetaldehyde_C2H4O → NAD_C21H27N7O14P2 + ethanol_C2H6O in the cytoplasm. alcohol dehydrogenase, (acetaldehyde to ethanol), encoded by YALI0A15147g or YALI0A16379g or YALI0D25630g or YALI0E07766g or YALI0E17787g.
- H2O_H2O + dUMP_C9H13N2O8P → phosphate_H3O4P + 2'-deoxyuridine in the cytoplasm. 5'-nucleotidase (dUMP), no gene assigned.
- ATP_C10H16N5O13P3 + 2'-deoxyuridine → H+_p+1 + ADP_C10H15N5O10P2 + dUMP_C9H13N2O8P in the cytoplasm. deoxyuridine kinase (ATP:deoxyuridine), no gene assigned.
- H2O_H2O + ATP_C10H16N5O13P3 + 5-formyltetrahydrofolic acid_C20H21N7O7 → H+_p+1 + phosphate_H3O4P + ADP_C10H15N5O10P2 + 10-formyl-THF_C20H21N7O7 in the cytoplasm. 5-formyltetrahydrofolate:10-formyltetrahydrofolate isomerase, no gene assigned.
- H2O_H2O + CMP_C9H14N3O8P → cytosine_C4H5N3O + ribose-5-phosphate_C5H11O8P in the cytoplasm. CMP nucleosidase, no gene assigned.
- H2O_H2O + 7,8-dihydroneopterin 3'-triphosphate_C9H16N5O13P3 → H+_p+1 + diphosphate_H4O7P2 + 7,8-dihydroneopterin 3'-phosphate_C9H14N5O7P in the cytoplasm. dihydroneopterin triphosphate pyrophosphatase, no gene assigned.
- H2O_H2O + dGDP_C10H15N5O10P2 → H+_p+1 + phosphate_H3O4P + dGMP_C10H14N5O7P in the cytoplasm. nucleoside-diphosphatase (dGDP), no gene assigned.
- 1.1348 (1-6)-beta-D-glucan [cell envelope] + 59.276 H2O_H2O [cytoplasm] + 0.046 AMP_C10H14N5O7P [cytoplasm] + 0.0036 dAMP_C10H14N5O6P [cytoplasm] + 0.046 GMP_C10H14N5O8P [cytoplasm] + 0.0447 CMP_C9H14N3O8P [cytoplasm] + 59.276 ATP_C10H16N5O13P3 [cytoplasm] + 0.0599 UMP_C9H13N2O9P [cytoplasm] + 0.4588 Ala-tRNA(Ala)_C13H22NO11PR2(C5H8O6PR)n [cytoplasm] + 0.0234 trehalose_C12H22O11 [cytoplasm] + 0.1607 Arg-tRNA(Arg)_C21H33N9O11PR(C5H8O6PR)n [cytoplasm] + 0.1017 Asn-tRNA(Asn)_C14H23N2O12PR2(C5H8O6PR)n [cytoplasm] + 0.2975 Asp-tRNA(Asp)_C14H22NO13PR2(C5H8O6PR)n [cytoplasm] + 1e-06 chitin_H2O(C8H13NO5)n [cytoplasm] + 0.0066 Cys-tRNA(Cys)_C18H26N6O11PSR(C5H8O6PR)n [cytoplasm] + 0.0024 dCMP_C9H14N3O7P [cytoplasm] + 0.0024 dGMP_C10H14N5O7P [cytoplasm] + 0.0036 dTMP_C10H15N2O8P [cytoplasm] + 0.5185 glycogen [cytoplasm] + 0.1054 Gln-tRNA(Gln)_C20H29N7O12PR(C5H8O6PR)n [cytoplasm] + 0.3018 Glu-tRNA(Glu)_C20H28N6O13PR(C5H8O6PR)n [cytoplasm] + 0.2904 Gly-tRNA(Gly)_C12H20NO11PR2(C5H8O6PR)n [cytoplasm] + 0.0663 His-tRNA(His)_C16H24N3O11PR2(C5H8O6PR)n [cytoplasm] + 0.1927 Ile-tRNA(Ile)_C21H32N6O11PR(C5H8O6PR)n [cytoplasm] + 0.2964 Leu-tRNA(Leu)_C21H32N6O11PR(C5H8O6PR)n [cytoplasm] + 0.2862 Lys-tRNA(Lys) [cytoplasm] + 0.0507 Met-tRNA(Met)_C20H30N6O11PSR(C5H8O6PR)n [cytoplasm] + 0.1339 Phe-tRNA(Phe)_C19H26NO11PR2(C5H8O6PR)n [cytoplasm] + 0.1647 Pro-tRNA(Pro)_RC5H8NO [cytoplasm] + 0.00099 riboflavin_C17H20N4O6 [cytoplasm] + 0.1854 Ser-tRNA(Ser)_C13H22NO12PR2(C5H8O6PR)n [cytoplasm] + 0.02 sulphate_H2O4S [cytoplasm] + 0.1914 Thr-tRNA(Thr)_C14H24NO12PR2(C5H8O6PR)n [cytoplasm] + 0.0284 Trp-tRNA(Trp)_C26H31N7O11PR(C5H8O6PR)n [cytoplasm] + 0.102 Tyr-tRNA(Tyr)_RC9H10NO2 [cytoplasm] + 0.2646 Val-tRNA(Val)_C20H30N6O11PR(C5H8O6PR)n [cytoplasm] + 1.1348 (1-3)-beta-D-glucan [cytoplasm] + 0.8079 mannan [cytoplasm] + lipid [cytoplasm] + 1e-06 heme a_C49H56FeN4O6 [cytoplasm] → 59.305 H+_p+1 [cytoplasm] + 58.7 phosphate_H3O4P [cytoplasm] + 59.276 ADP_C10H15N5O10P2 [cytoplasm] + 0.4588 tRNA(Ala) [cytoplasm] + 0.1607 tRNA(Arg) [cytoplasm] + 0.1017 tRNA(Asn) [cytoplasm] + 0.2975 tRNA(Asp) [cytoplasm] + 0.0066 tRNA(Cys) [cytoplasm] + 0.1054 tRNA(Gln) [cytoplasm] + 0.3018 tRNA(Glu) [cytoplasm] + 0.2904 tRNA(Gly) [cytoplasm] + 0.0663 tRNA(His) [cytoplasm] + 0.1927 tRNA(Ile) [cytoplasm] + 0.2964 tRNA(Leu) [cytoplasm] + 0.2862 tRNA(Lys) [cytoplasm] + 0.0507 tRNA(Met) [cytoplasm] + 0.1339 tRNA(Phe) [cytoplasm] + 0.1647 tRNA(Pro) [cytoplasm] + 0.1854 tRNA(Ser) [cytoplasm] + 0.1914 tRNA(Thr) [cytoplasm] + 0.0284 tRNA(Trp) [cytoplasm] + 0.102 tRNA(Tyr) [cytoplasm] + 0.2646 tRNA(Val) [cytoplasm] + biomass [cytoplasm]. yeast 8 biomass pseudoreaction, no gene assigned. Closed in the default model.
- H2O_H2O + dGTP_C10H16N5O13P3 → H+_p+1 + phosphate_H3O4P + dGDP_C10H15N5O10P2 in the cytoplasm. nucleoside-triphosphatase (dGTP), no gene assigned.
- H2O_H2O + pyridoxamine 5'-phosphate_C8H13N2O5P → phosphate_H3O4P + pyridoxamine_C8H12N2O2 in the cytoplasm. pyridoxamine phosphatase, no gene assigned.
- ATP_C10H16N5O13P3 + pyridoxamine_C8H12N2O2 → H+_p+1 + ADP_C10H15N5O10P2 + pyridoxamine 5'-phosphate_C8H13N2O5P in the cytoplasm. pyridoxamine kinase, no gene assigned.
- H2O_H2O + 5-amino-6-(5-phosphoribitylamino)uracil_C9H15N4O9P → phosphate_H3O4P + 5-amino-6-(D-ribitylamino)uracil_C9H16N4O6 in the cytoplasm. pyrimidine phosphatase, no gene assigned.
- H2O_H2O + cis-aconitate_C6H6O6 ⇌ isocitrate_C6H8O7 in the cytoplasm. cis-aconitate(3-) to isocitrate (EC 4.2.1.3), encoded by YALI0D09361g or YALI0E14949g.
- H2O_H2O + uridine_C9H12N2O6 → uracil_C4H4N2O2 + D-ribose_C5H10O5 in the cytoplasm. uridine hydrolase, encoded by YALI0F03597g.
- H2O_H2O + 1-acyl-sn-glycerol 3-phosphate → phosphate_H3O4P + 1-monoglyceride in the cytoplasm. lysoPA phosphatase, cytoplasm, encoded by YALI0F26785g.
- ATP_C10H16N5O13P3 + UMP_C9H13N2O9P → ADP_C10H15N5O10P2 + UDP_C9H14N2O12P2 in the nucleus. UMP kinase, encoded by YALI0F09339g.
- ADP_C10H15N5O10P2 + TRX1_C6H9NO2S2R2 → H2O_H2O + dADP_C10H15N5O9P2 + TRX1-disulphide in the nucleus. ribonucleotide reductase (EC 1.17.4.1), encoded by YALI0D03333g or YALI0F31735g or YALI0B03630g.
- ATP_C10H16N5O13P3 + dUMP_C9H13N2O8P → ADP_C10H15N5O10P2 + dUDP_C9H14N2O11P2 in the nucleus. uridylate kinase (dUMP), encoded by YALI0F09339g.
- ATP_C10H16N5O13P3 + 5-formyltetrahydrofolic acid_C20H21N7O7 → phosphate_H3O4P + ADP_C10H15N5O10P2 + 5,10-methenyl-THF_C20H20N7O6 in the mitochondrion. 5-formethyltetrahydrofolate cyclo-ligase, no gene assigned.
- oxygen_O2 + S-adenosyl-L-methionine_C15H22N6O5S + zymosterol_C27H44O → H+_p+1 + 2 H2O_H2O + S-adenosyl-L-homocysteine_C14H20N6O5S + ergosta-5,7,22,24(28)-tetraen-3beta-ol_C28H42O in the cytoplasm. cholestenol delta-isomerase, lumped reaction, no gene assigned. Closed in the default model.
- chorismate_C10H10O6 → pyruvate_C3H4O3 + 4-hydroxybenzoate_C7H6O3 in the cytoplasm. chorismate pyruvate lyase, no gene assigned.
- acetyl-CoA_C23H38N7O17P3S + spermine_C10H26N4 → H+_p+1 + coenzyme A_C21H36N7O16P3S + N(1)-acetylspermine in the cytoplasm. diamine transaminase, no gene assigned.
- ATP_C10H16N5O13P3 + D-fructose 1-phosphate_C6H13O9P → H+_p+1 + ADP_C10H15N5O10P2 + D-fructose 1,6-bisphosphate_C6H14O12P2 in the cytoplasm. fructose-1-phosphate kinase, no gene assigned.
- ATP_C10H16N5O13P3 + guanosine_C10H13N5O5 → H+_p+1 + GMP_C10H14N5O8P + ADP_C10H15N5O10P2 in the cytoplasm. guanosine kinase, no gene assigned.
- ATP_C10H16N5O13P3 + inosine_C10H12N4O5 → H+_p+1 + IMP_C10H13N4O8P + ADP_C10H15N5O10P2 in the cytoplasm. insosine kinase, no gene assigned.
- H2O_H2O + H+_p+1 + 1-pyrroline-3-hydroxy-5-carboxylic acid_C5H6NO3 → L-4-hydroxyglutamic semialdehyde_C5H9NO4 in the mitochondrion. L-1-pyrroline-3-hydroxy-5-carboxylate spontaneous conversion to L-4-hydroxyglutamate semialdehyde, no gene assigned.
- dihydroxyacetone phosphate_C3H5O6P → phosphate_H3O4P + methylglyoxal_C3H4O2 in the cytoplasm. methylglyoxal synthase, no gene assigned.
- H+_p+1 + ATP_C10H16N5O13P3 + pantetheine 4'-phosphate_C11H23N2O7PS → diphosphate_H4O7P2 + 3'-dephospho-CoA_C21H33N7O13P2S in the mitochondrion. panthetheine-phosphate adenylyltransferase, no gene assigned.
- ATP_C10H16N5O13P3 + pyridoxal_C8H9NO3 → H+_p+1 + ADP_C10H15N5O10P2 + pyridoxal 5'-phosphate_C8H10NO6P in the cytoplasm. pyridoxal kinase, no gene assigned.
- ATP_C10H16N5O13P3 + TMP → ADP_C10H15N5O10P2 + TDP in the cytoplasm. thiamine-phosphate kinase, no gene assigned.
- ATP_C10H16N5O13P3 + thymidine_C10H14N2O5 → H+_p+1 + ADP_C10H15N5O10P2 + dTMP_C10H15N2O8P in the cytoplasm. thymidine kinase (ATP:thymidine), no gene assigned.
- 2-amino-3-carboxymuconate-6-semialdehyde → H2O_H2O + quinolinate_C7H5NO4 in the cytoplasm. spontaneous 2-amino-3-carboxymuconate-6-semialdehyde to quinolinate, no gene assigned.
- sedoheptulose 1,7-bisphosphate_C7H16O13P2 → phosphate_H3O4P + sedoheptulose 7-phosphate_C7H15O10P in the cytoplasm. sedoheptulose bisphosphatase, encoded by YALI0D09229g.
- succinyl-CoA_C25H40N7O19P3S + acetate_C2H4O2 ⇌ acetyl-CoA_C23H38N7O17P3S + succinate_C4H6O4 in the mitochondrion. succinyl-CoA:acetate CoA transferase, encoded by YALI0E30965g.
- CTP_C9H16N3O14P3 + diglyceride → H+_p+1 + phosphatidate + CDP_C9H15N3O11P2 in the endoplasmic reticulum membrane. DAG kinase, encoded by YALI0F19052g. Closed in the default model.
- H2O_H2O + 1-acyl-sn-glycerol 3-phosphate → phosphate_H3O4P + 1-monoglyceride in the vacuolar membrane. lysoPA phosphatase, vacuolar membrane, encoded by YALI0B14531g.
- H2O_H2O + 1-acyl-sn-glycerol 3-phosphate → phosphate_H3O4P + 1-monoglyceride in the Golgi membrane. lysoPA phosphatase, Golgi membrane, encoded by YALI0B14531g.
- H2O_H2O + phosphatidylcholine_C10H18NO8PR2 → H+_p+1 + fatty acid + 1-acylglycerophosphocholine_C9H20NO7PR in the lipid particle. PC phospholipase A2, lipid particle, encoded by YALI0F10010g.
- fatty acid + 1-acylglycerophosphoethanolamine → coenzyme A_C21H36N7O16P3S + phosphatidylethanolamine_C7H12NO8PR2 in the lipid particle. lysoPE acyltransferase, lipid particle, encoded by YALI0D16379g.
- H2O_H2O + phosphatidylethanolamine_C7H12NO8PR2 → H+_p+1 + fatty acid + 1-acylglycerophosphoethanolamine in the lipid particle. PE phospholipase A2, lipid particle, encoded by YALI0F10010g.
- coenzyme A_C21H36N7O16P3S + ATP_C10H16N5O13P3 + linoleate_C18H32O2 ⇌ diphosphate_H4O7P2 + AMP_C10H14N5O7P + linoleoyl-CoA_C39H66N7O17P3S in the lipid particle. fatty-acid--CoA ligase (octadecadienoate), lipid particle, encoded by YALI0D17864g.
- ATP_C10H16N5O13P3 + phosphatidate ⇌ ADP_C10H15N5O10P2 + 1,2-diacylglycerol 3-diphosphate in the vacuolar membrane. PA kinase, vacuolar membrane, no gene assigned.
- acyl-CoA + 1-acyl-sn-glycerol 3-phosphate → coenzyme A_C21H36N7O16P3S + phosphatidate in the endoplasmic reticulum membrane. 1-acyl-sn-gylcerol-3-phosphate acyltransferase (EC 2.3.1.51), encoded by YALI0E18964g or YALI0F19514g. Closed in the default model.
- coenzyme A_C21H36N7O16P3S + ATP_C10H16N5O13P3 + linoleate_C18H32O2 ⇌ diphosphate_H4O7P2 + AMP_C10H14N5O7P + linoleoyl-CoA_C39H66N7O17P3S in the endoplasmic reticulum membrane. fatty-acid--CoA ligase (octadecadienoate), ER membrane, encoded by YALI0D17864g.
- acyl-CoA + 1-acyl-sn-glycerol 3-phosphate → coenzyme A_C21H36N7O16P3S + phosphatidate in the lipid particle. 1-acyl-sn-gylcerol-3-phosphate acyltransferase (EC 2.3.1.51), encoded by YALI0E18964g or YALI0F10010g or YALI0D17534g.
- glycerol_C3H8O3 [mitochondrial membrane] ⇌ glycerol_C3H8O3 [cytoplasm]. glycerol transport, mm - cy, no gene assigned.
- H2O_H2O + 1,2-diacylglycerol 3-diphosphate → H+_p+1 + phosphate_H3O4P + phosphatidate in the Golgi membrane. DGPP phosphatase, encoded by YALI0B14531g.
- ATP_C10H16N5O13P3 + phosphatidate ⇌ ADP_C10H15N5O10P2 + 1,2-diacylglycerol 3-diphosphate in the Golgi membrane. PA kinase, Golgi membrane, no gene assigned.

Genes: YALI0F08283g, YALI0A20108g, YALI0E25652g, YALI0C17941g, YALI0B23430g, YALI0E25069g, YALI0F12089g, YALI0D03333g, YALI0F31735g, YALI0B03630g, YALI0E14234g, YALI0C06930g, YALI0D18403g, YALI0F09339g, YALI0F18216g, YALI0D25234g, YALI0C12749g, YALI0A15147g, YALI0A16379g, YALI0D25630g, YALI0E07766g, YALI0E17787g, YALI0D09229g, YALI0D09361g, YALI0E14949g, YALI0E30965g, YALI0F03597g, YALI0F19052g, YALI0B14531g, YALI0F26785g, YALI0D16379g, YALI0F10010g, YALI0E18964g, YALI0F19514g, YALI0D17534g, YALI0D17864g, YALI0E16016g